Organism: Clostridium botulinum (strain Eklund 17B / Type B)

Sub-pathway: O-acetyl-L-homoserine from L-homoserine
Step 1 of 1: Homoserine O-acetyltransferase, gene metAA (CLL_A2913), UniProt B2TPE3, EC 2.3.1.31
  L-homoserine + acetyl-CoA = O-acetyl-L-homoserine + CoA [RHEA:13701]
  Location: Cytoplasm
  Function: Transfers an acetyl group from acetyl-CoA to L-homoserine, forming acetyl-L-homoserine.
  Evidence for the pathway: by sequence model

Pathway: L-methionine biosynthesis via de novo pathway (amino-acid biosynthesis) in Clostridium botulinum (strain Eklund 17B / Type B).
